# LILRB4
Organism: Homo sapiens
Identifier: Q8NHJ6
Protein name: Leukocyte immunoglobulin-like receptor subfamily B member 4

Regulation collected from pathway and interaction resources:
1. CNTFR (Ciliary neurotrophic factor receptor subunit alpha) acts on LILRB4 [Cellinker; PMID 32589946]
2. LAIR1 (Leukocyte-associated immunoglobulin-like receptor 1) acts on LILRB4 [CellChatDB, CellPhoneDB, ICELLNET; PMID 19283782]
3. MYC (Myc proto-oncogene protein) inhibits LILRB4 [SPIKE; PMID 17093053]
4. TRERF1 (Transcriptional-regulating factor 1) represses transcription of LILRB4 [TRRUST, DoRothEA confidence D; PMID 18652845]
5. Binding partners, no direction known: PTPN6 [HPRD, InnateDB; PMID 9151699, 9973385, 12163025]

Intercellular roles and location: adhesion, cell adhesion, cell surface, cell surface ligand, extracellular, intracellular, plasma membrane, plasma membrane transmembrane, receptor, transmembrane